Organism: Homo sapiens

Receptors in cell-cell communication lists:
- TRPA1 (Transient receptor potential cation channel subfamily A member 1): listed by MetaLinksDB; metabolite activation; score 700

Ligand: 4-Methoxybenzaldehyde